Type: microRNA
Organism: Homo sapiens

Targets:
1. [this microRNA] increases the expression of AHDC1. PMID 19933931

Regulator: miR-4784
Identifier: URS000021E7E5_9606